Collagen formation

Organism: Homo sapiens
Source: Reactome R-HSA-1474290; GO: collagen fibril organization (GO:0030199)

Part of: Extracellular matrix organization
Sub-pathways:
- Assembly of collagen fibrils and other multimeric structures
- Collagen biosynthesis and modifying enzymes

Collagen is a family of at least 29 structural proteins derived from over 40 human genes (Myllyharju & Kivirikko 2004). It is the main component of connective tissue, and the most abundant protein in mammals making up about 25% to 35% of whole-body protein content. A defining feature of collagens is the formation of trimeric left-handed polyproline II-type helical collagenous regions. The packing within these regions is made possible by the presence of the smallest amino acid, glycine, at every third residue, resulting in a repeating motif Gly-X-Y where X is often proline (Pro) and Y often 4-hydroxyproline (4Hyp). Gly-Pro-Hyp is the most common triplet in collagen (Ramshaw et al. 1998). Collagen peptide chains also have non-collagenous domains, with collagen subclasses having common chain structures. Collagen fibrils are mostly found in fibrous tissues such as tendon, ligament and skin. Other forms of collagen are abundant in cornea, cartilage, bone, blood vessels, the gut, and intervertebral disc. In muscle tissue, collagen is a major component of the endomysium, constituting up to 6% of muscle mass. Gelatin, used in food and industry, is collagen that has been irreversibly hydrolyzed.
On the basis of their fibre architecture in tissues, the genetically distinct collagens have been divided into subgroups. Group 1 collagens have uninterrupted triple-helical domains of about 300 nm, forming large extracellular fibrils. They are referred to as the fibril-forming collagens, consisting of collagens types I, II, III, V, XI, XXIV and XXVII. Group 2 collagens are types IV and VII, which have extended triple helices (>350 nm) with imperfections in the Gly-X-Y repeat sequences. Group 3 are the short-chain collagens. These have two subgroups. Group 3A have continuous triple-helical domains (type VI, VIII and X). Group 3B have interrupted triple-helical domains, referred to as the fibril-associated collagens with interrupted triple helices (FACIT collagens, Shaw & Olsen 1991). FACITs include collagen IX, XII, XIV, XVI, XIX, XX, XXI, XXII and XXVI plus the transmembrane collagens (XIII, XVII, XXIII and XXV) and the multiple triple helix domains and interruptions (Multiplexin) collagens XV and XVIII (Myllyharju & Kivirikko 2004). The non-collagenous domains of collagens have regulatory functions; several are biologically active when cleaved from the main peptide chain. Fibrillar collagen peptides all have a large triple helical domain (COL1) bordered by N and C terminal extensions, called the N- and C-propeptides, which are cleaved prior to formation of the collagen fibril. The intact form is referred to as a collagen propeptide, not procollagen, which is used to refer to the trimeric triple-helical precursor of collagen before the propeptides are removed. The C-propeptide, also called the NC1 domain, directs chain association during assembly of the procollagen molecule from its three constituent alpha chains (Hulmes 2002).
Fibril forming collagens are the most familiar and best studied subgroup. Collagen fibres are aggregates or bundles of collagen fibrils, which are themselves polymers of tropocollagen complexes, each consisting of three polypeptide chains known as alpha chains. Tropocollagens are considered the subunit of larger collagen structures. They are approximately 300 nm long and 1.5 nm in diameter, with a left-handed triple-helical structure, which becomes twisted into a right-handed coiled-coil 'super helix' in the collagen fibril. Tropocollagens in the extracellular space polymerize spontaneously with regularly staggered ends (Hulmes 2002). In fibrillar collagens the molecules are staggered by about 67 nm, a unit known as D that changes depending upon the hydration state. Each D-period contains slightly more than four collagen molecules so that every D-period repeat of the microfibril has a region containing five molecules in cross-section, called the 'overlap', and a region containing only four molecules, called the 'gap'. The triple-helices are arranged in a hexagonal or quasi-hexagonal array in cross-section, in both the gap and overlap regions (Orgel et al. 2006). Collagen molecules cross-link covalently to each other via lysine and hydroxylysine side chains. These cross-links are unusual, occuring only in collagen and elastin, a related protein.
The macromolecular structures of collagen are diverse. Several group 3 collagens associate with larger collagen fibers, serving as molecular bridges which stabilize the organization of the extracellular matrix. Type IV collagen is arranged in an interlacing network within the dermal-epidermal junction and vascular basement membranes. Type VI collagen forms distinct microfibrils called beaded filaments. Type VII collagen forms anchoring fibrils. Type VIII and X collagens form hexagonal networks. Type XVII collagen is a component of hemidesmosomes where it is complexed wtih alpha6Beta4 integrin, plectin, and laminin-332 (de Pereda et al. 2009). Type XXIX collagen has been recently reported to be a putative epidermal collagen with highest expression in suprabasal layers (Soderhall et al. 2007). Collagen fibrils/aggregates arranged in varying combinations and concentrations in different tissues provide specific tissue properties. In bone, collagen triple helices lie in a parallel, staggered array with 40 nm gaps between the ends of the tropocollagen subunits, which probably serve as nucleation sites for the deposition of crystals of the mineral component, hydroxyapatite (Ca10(PO4)6(OH)2) with some phosphate. Collagen structure affects cell-cell and cell-matrix communication, tissue construction in growth and repair, and is changed in development and disease (Sweeney et al. 2006, Twardowski et al. 2007). A single collagen fibril can be heterogeneous along its axis, with significantly different mechanical properties in the gap and overlap regions, correlating with the different molecular organizations in these regions (Minary-Jolandan & Yu 2009).
Evidence (PubMed): 9724608, 19694448, 19693541, 14698617, 12064927, 17850181, 18487200, 19242489, 18220798, 7574488, 16751282

Genes (sub-pathways included) (90): ADAMTS14, ADAMTS2, ADAMTS3, BMP1, CD151, COL10A1, COL11A1, COL11A2, COL12A1, COL13A1, COL14A1, COL15A1, COL16A1, COL17A1, COL18A1, COL19A1, COL1A1, COL1A2, COL20A1, COL21A1, COL22A1, COL23A1, COL24A1, COL25A1, COL26A1, COL27A1, COL28A1, COL2A1, COL3A1, COL4A1, COL4A2, COL4A3, COL4A4, COL4A5, COL4A6, COL5A1, COL5A2, COL5A3, COL6A1, COL6A2, COL6A3, COL6A5, COL6A6, COL7A1, COL8A1, COL8A2, COL9A1, COL9A2, COL9A3, COLGALT1, COLGALT2, CRTAP, CTSB, CTSL, CTSS, CTSV, DST, ITGA6, ITGB4, LAMA3, LAMB3, LAMC2, LOX, LOXL1, LOXL2, LOXL3, LOXL4, MMP13, MMP20, MMP3, MMP7, MMP9, P3H1, P3H2, P3H3, P4HA1, P4HA2, P4HA3, P4HB, PCOLCE, PCOLCE2, PLEC, PLOD1, PLOD2, PLOD3, PPIB, PXDN, SERPINH1, TLL1, TLL2